QNS1 (SGD:S000001116)
GO-CAM causal activity model. Organism: Saccharomyces cerevisiae S288C.

Annotated activities:
- QNS1 has NAD+ synthase (glutamine-hydrolyzing) activity [PMID 12898714]
- QNS1 has glutaminase activity [PMID 12771147]
- QNS1 acts in NAD+ biosynthetic process [PMID 12898714]
Other statements:
- NAD+ synthase (glutamine-hydrolyzing) activity
- QNS1 (located in cytoplasm) [PMID 12898714]
- QNS1 (located in nucleus) [PMID 12898714]